MNXR97024: Transport of Cystine

Reaction: L,L-cystathionine [side 1] = L,L-cystathionine [side 2]
Mass and charge balanced. Transport between compartments.
Compounds:
- L,L-cystathionine (MNXM319; chebi:58161), C7H14N2O4S, charge 0, SMILES [NH3+][C@@H](CCSC[C@H]([NH3+])C(=O)[O-])C(=O)[O-]

The same reaction in each source database:
- BiGG CYST_Ltr (Transport of Cystine): L-Cystathionine [cytosol] = L-Cystathionine [extracellular]
- BiGG CYSTtp (Cystathione peroxisomal transport): L-Cystathionine [peroxisome] = L-Cystathionine [cytosol]
- BiGG EX_cyst__L_e (L Cystine exchange): L-Cystathionine [model boundary] = L-Cystathionine [extracellular]
- MetaCyc TRANS-RXN0-512: L-cystathionine [outside] => L-cystathionine [inside]
- ModelSEED rxn30258 (L-cystine transport (extracellular to periplasm); CYSTtex; L-cystine transport): L-Cystathionine [inside] = L-Cystathionine [outside]
- VMH CYST_Ltr: L-cystathionine [extracellular] => L-cystathionine [cytosol]
- VMH HMR_3921: L-cystathionine [cytosol] => L-cystathionine [mitochondrion]
